# acgA

Organism: Dictyostelium discoideum
Source: Gene Ontology annotations (dictyBase)

Targets (1):
- pkaR (P05987), protein kinase A regulatory subunit: target of protein kinase regulator activity, mutant phenotype, during or as part of spore germination, PMID 8798577

Regulator gene: DDB_G0274569, adenylate cyclase
